MNXR193873: reaction in the MetaNetX namespace

Reaction: 2-(dihydroxyarsanyl)acetate (MNXM1132885) + a reduced two electron carrier (MNXM36) + O2 (MNXM735438) = glycolate (MNXM222) + arsenous acid (MNXM739275) + Acceptor (MNXM8975)
Not balanced or not checked.
Compounds:
- 2-(dihydroxyarsanyl)acetate (MNXM1132885; metacycM:CPD-24380), C2H4AsO4, charge -1, SMILES O=C([O-])C[As](O)O
- a reduced two electron carrier (MNXM36; metacycM:Donor-H2), H4*, charge 0, SMILES [H][*]([H])([H])[H]
- O2 (MNXM735438; chebi:15379), O2, charge 0, SMILES O=O
- glycolate (MNXM222; chebi:29805), C2H3O3, charge -1, SMILES O=C([O-])CO
- arsenous acid (MNXM739275; chebi:49900), H3AsO3, charge 0, SMILES [H]O[As](O[H])O[H]
- Acceptor (MNXM8975; keggC:C00028)
EC numbers: 1.13.11.M19

The same reaction in each source database:
- MetaCyc RXN-22390: 2-(dihydroxyarsanyl)acetate + dioxygen + a reduced two electron carrier => arsenous acid + glycolate + an oxidized electron carrier
